Organism: Nitrosococcus oceani (strain ATCC 19707 / BCRC 17464 / JCM 30415 / NCIMB 11848 / C-107)

Member: D-alanine--D-alanine ligase, gene ddl (Noc_2858), UniProt Q3J792, EC 6.3.2.4
  2 D-alanine + ATP = D-alanyl-D-alanine + ADP + phosphate + H(+) [RHEA:11224]
  Cofactors: Mg(2+), Mn(2+)
  Location: Cytoplasm
  Function: Cell wall formation.
  Evidence for the pathway: by sequence model
Member: Phospho-N-acetylmuramoyl-pentapeptide-transferase, gene mraY (Noc_2864), UniProt Q3J786, EC 2.7.8.13
  UDP-N-acetyl-alpha-D-muramoyl-L-alanyl-gamma-D-glutamyl-meso-2,6-diaminopimeloyl-D-alanyl-D-alanine + di-trans,octa-cis-undecaprenyl phosphate = di-trans,octa-cis-undecaprenyl diphospho-N-acetyl-alpha-D-muramoyl-L-alanyl-D-glutamyl-meso-2,6-diaminopimeloyl-D-alanyl-D-alanine + UMP [RHEA:28386]
  Cofactors: Mg(2+)
  Location: Cell inner membrane; Multi-pass membrane protein
  Evidence for the pathway: by sequence model
Member: UDP-N-acetylglucosamine 1-carboxyvinyltransferase, gene murA (Noc_2780), UniProt Q3J7G9, EC 2.5.1.7
  phosphoenolpyruvate + UDP-N-acetyl-alpha-D-glucosamine = UDP-N-acetyl-3-O-(1-carboxyvinyl)-alpha-D-glucosamine + phosphate [RHEA:18681]
  Location: Cytoplasm
  Evidence for the pathway: by sequence model
Member: UDP-N-acetylenolpyruvoylglucosamine reductase, gene murB (Noc_2859), UniProt Q3J791, EC 1.3.1.98
  UDP-N-acetyl-alpha-D-muramate + NADP(+) = UDP-N-acetyl-3-O-(1-carboxyvinyl)-alpha-D-glucosamine + NADPH + H(+) [RHEA:12248]
  Cofactors: FAD
  Location: Cytoplasm
  Evidence for the pathway: by sequence model
Member: UDP-N-acetylmuramate--L-alanine ligase, gene murC (Noc_2860), UniProt Q3J790, EC 6.3.2.8
  UDP-N-acetyl-alpha-D-muramate + L-alanine + ATP = UDP-N-acetyl-alpha-D-muramoyl-L-alanine + ADP + phosphate + H(+) [RHEA:23372]
  Location: Cytoplasm
  Evidence for the pathway: by sequence model
Member: UDP-N-acetylmuramoylalanine--D-glutamate ligase, gene murD (Noc_2863), UniProt Q3J787, EC 6.3.2.9
  UDP-N-acetyl-alpha-D-muramoyl-L-alanine + D-glutamate + ATP = UDP-N-acetyl-alpha-D-muramoyl-L-alanyl-D-glutamate + ADP + phosphate + H(+) [RHEA:16429]
  Location: Cytoplasm
  Function: Cell wall formation. Catalyzes the addition of glutamate to the nucleotide precursor UDP-N-acetylmuramoyl-L-alanine (UMA).
  Evidence for the pathway: by sequence model
Member: UDP-N-acetylglucosamine--N-acetylmuramyl-(pentapeptide) pyrophosphoryl-undecaprenol N-acetylglucosamine transferase, gene murG (Noc_2861), UniProt Q3J789, EC 2.4.1.227
  di-trans,octa-cis-undecaprenyl diphospho-N-acetyl-alpha-D-muramoyl-L-alanyl-D-glutamyl-meso-2,6-diaminopimeloyl-D-alanyl-D-alanine + UDP-N-acetyl-alpha-D-glucosamine = di-trans,octa-cis-undecaprenyl diphospho-[N-acetyl-alpha-D-glucosaminyl-(1->4)]-N-acetyl-alpha-D-muramoyl-L-alanyl-D-glutamyl-meso-2,6-diaminopimeloyl-D-alanyl-D-alanine + UDP + H(+) [RHEA:31227]
  Location: Cell inner membrane; Peripheral membrane protein; Cytoplasmic side
  Evidence for the pathway: by sequence model

Pathway: peptidoglycan biosynthesis (cell wall biogenesis) in Nitrosococcus oceani (strain ATCC 19707 / BCRC 17464 / JCM 30415 / NCIMB 11848 / C-107).
